Schematic model for phosphorylation-dependent YAP translocation by DVL
Dishevelling Wnt and Hippo. Nam Hee Kim, et al. BMB Rep. 2018 Sep;51(9):425-426. PMC6177508, F1

Schematic model for phosphorylation-dependent YAP translocation by DVL. When the Hippo pathway is activated, Lats1/2-phosphorylated YAP leads to inhibition of the nuclear transcriptional activity through cytoplasmic translocation. The phosphorylated YAP is exported by DVL into cytoplasmic space. Note that p53 and LKB1/AMPK tumor suppressors maintain Lats1/2 activities which are responsible for YAP trafficking controlled by the contact inhibition from tight/adherens junctions or metabolic regulation.

Possible Homo sapiens genes, matched automatically to the figure's text: LATS2, CDH1, CTNNB1
